# C8x-C8y:*-C1a:C8x+C8y-C8x+C8y
KEGG reaction class RC00332 (atom-type changes at the reaction centre, the different atoms and the matched atoms)

Substrate-product pairs
L-Tyrosine / 3-Methyl-L-tyrosine
dCMP / Deoxy-5-methylcytidylate
dTMP / dUMP
3-Hydroxyanthranilate / 3-Hydroxy-4-methylanthranilate
Menaquinone / 8-Methylmenaquinone
DNA cytosine / 5-Methylcytosine in DNA
tRNA containing uridine at position 54 / tRNA containing ribothymidine at position 54
tRNA containing 5-methylcytosine / tRNA cytosine
2-Demethylmenaquinone / 2-Demethyl-8-methylmenaquinone
6-Methylsalicylyl-CoA / 3,6-Dimethylsalicylyl-CoA
5-Methoxybenzimidazole / 5-Methoxy-6-methylbenzimidazole

Reactions
S-Adenosyl-L-methionine + tRNA containing uridine at position 54 <=> S-Adenosyl-L-homocysteine + tRNA containing ribothymidine at position 54 (R00594)
S-Adenosyl-L-methionine + tRNA cytosine <=> S-Adenosyl-L-homocysteine + tRNA containing 5-methylcytosine (R00595)
5,10-Methylenetetrahydrofolate + dCMP <=> Dihydrofolate + Deoxy-5-methylcytidylate (R01670)
dUMP + 5,10-Methylenetetrahydrofolate <=> Dihydrofolate + dTMP (R02101)
S-Adenosyl-L-methionine + 3-Hydroxyanthranilate <=> S-Adenosyl-L-homocysteine + 3-Hydroxy-4-methylanthranilate (R02667)
5,10-Methylenetetrahydrofolate + tRNA containing uridine at position 54 + FADH2 <=> Tetrahydrofolate + tRNA containing ribothymidine at position 54 + FAD (R03704)
S-Adenosyl-L-methionine + DNA cytosine <=> S-Adenosyl-L-homocysteine + 5-Methylcytosine in DNA (R04858)
5,10-Methylenetetrahydrofolate + dUMP + NADPH + H+ <=> Tetrahydrofolate + dTMP + NADP+ (R06613)
S-Adenosyl-L-methionine + L-Tyrosine <=> S-Adenosyl-L-homocysteine + 3-Methyl-L-tyrosine (R10964)
S-Adenosyl-L-methionine + 6-Methylsalicylyl-CoA <=> S-Adenosyl-L-homocysteine + 3,6-Dimethylsalicylyl-CoA (R11371)
2 S-Adenosyl-L-methionine + Menaquinone + Reduced flavodoxin <=> S-Adenosyl-L-homocysteine + L-Methionine + 5'-Deoxyadenosine + 8-Methylmenaquinone + Oxidized flavodoxin (R12238)
2 S-Adenosyl-L-methionine + 2-Demethylmenaquinone + Reduced flavodoxin <=> S-Adenosyl-L-homocysteine + L-Methionine + 5'-Deoxyadenosine + 2-Demethyl-8-methylmenaquinone + Oxidized flavodoxin (R12239)
5,10-Methylenetetrahydrofolate + tRNA containing uridine at position 54 + NADH + H+ <=> Tetrahydrofolate + tRNA containing ribothymidine at position 54 + NAD+ (R12548)
5-Methoxybenzimidazole <=> 5-Methoxy-6-methylbenzimidazole (R12855)

Pathways
Pyrimidine metabolism (rn00240)
One carbon pool by folate (rn00670)
Porphyrin metabolism (rn00860)
Biosynthesis of enediyne antibiotics (rn01059)
Metabolic pathways (rn01100)
Biosynthesis of secondary metabolites (rn01110)
Nucleotide metabolism (rn01232)

Orthologs
DNA (cytosine-5)-methyltransferase 1 [EC:2.1.1.37] (K00558)
thymidylate synthase [EC:2.1.1.45] (K00560)
thymidylate synthase (FAD) [EC:2.1.1.148] (K03465)
dihydrofolate reductase / thymidylate synthase [EC:1.5.1.3 2.1.1.45] (K13998)
DNA (cytosine-5)-methyltransferase 3A [EC:2.1.1.37] (K17398)
DNA (cytosine-5)-methyltransferase 3B [EC:2.1.1.37] (K17399)
methyltransferase [EC:2.1.1.-] (K21192)
menaquinone C8-methyltransferase [EC:2.1.1.350] (K23078)
5-methoxybenzimidazole methyltransferase (K25498)
